Regulon: DVU3305 regulon
Species: Desulfovibrio salexigens DSM 2638
Database: RegPrecise 3
Regulator family: Fis
Regulator locus tag: Desal_0385
Regulog: DVU3305 - Desulfovibrionales
Regulator type: Transcription factor
Size: 2 genes in 1 operons
Method: comparative genomics reconstruction; positions are relative to the first gene's start codon

Regulated operons:
- Desal_0383-Desal_0382. Sites: CGTTGCAAAAAGCAACA at -229 (score 5.7); TGTTGCAGATAGCAACA at -152 (score 5.6). Genes: Desal_0383: hypothetical protein; Desal_0382: Citrate transporter.
